One subsystem of Recon 2, a genome-scale metabolic model of Homo sapiens, version 2.04: 6 reactions and 2 genes.

1. thiamin pyrophosphatase, mitochondrial, EC 3.6.1.15
   H2O + Thiamine diphosphate → H+ + phosphate + Thiamin monophosphate  (mitochondrion)
   Evidence: PMID 9755848

2. thiamin pyrophosphatase, EC 3.6.1.15
   H2O + Thiamine diphosphate → H+ + phosphate + Thiamin monophosphate  (cytosol)
   Evidence: PMID 2171493, 8522961
   Note: _01-25-05 IT AMF

3. thiamin phosphatase, EC 3.1.3.2
   H2O + Thiamin monophosphate → phosphate + Thiamin  (cytosol)
   Evidence: PMID 11997266, 8522961
   Note: EC 3.1.3.- NCD

4. Thiamin pyrophosphokinase (EC 2.7.6.2)
   ATP + Thiamin → H+ + AMP + Thiamine diphosphate  (cytosol)
   Genes: TPK1

5. thiamine-diphosphate kinase, EC 2.7.6.2
   ATP + Thiamine diphosphate → ADP + thiamine(1+) triphosphate(4-)  (cytosol)
   Evidence: PMID 8522961
   Note: also EC 2.7.6.2 - NCD

6. thiamine-triphosphatase, EC 3.6.1.28
   H2O + thiamine(1+) triphosphate(4-) → H+ + phosphate + Thiamine diphosphate  (cytosol)
   Genes: THTPA
   Evidence: PMID 15109578, 8522961

Subsystem: Thiamine metabolism